superpathway of kavalactone biosynthesis

Organisms with evidence: Piper methysticum, Humulus lupulus
Source: MetaCyc
The source copy stores no step order; order and directions below are inferred from shared metabolites.

Reactions in order:
1. (6E)-3,5-dioxo-7-phenylhept-6-enoyl-[styrylpyrone synthase] => (E)-4-hydroxy-6-(styryl)pyran-2-one + an [acp] domain within a polyketide synthase (RXN-20999)
   enzyme: styrylpyrone synthase 1 [Piper methysticum], encoded by SPS1
   follows step 4
2. (E)-4-coumaroyl-CoA + 2 malonyl-CoA + 2 H+ + an [acp] domain within a polyketide synthase => (6E)-7-(4-hydroxyphenyl)-3,5-dioxohept-6-enoyl-[styrylpyrone synthase] + 3 coenzyme A + 2 CO2 (RXN-21007)
   enzyme: styrylpyrone synthase 2 [Piper methysticum], encoded by SPS2
   enzyme: styrylpyrone synthase 2 [Humulus lupulus], encoded by CHS (Q9FEY5), CHS2 (Q93V86)
   follows step 3
3. (6E)-7-(4-hydroxyphenyl)-3,5-dioxohept-6-enoyl-[styrylpyrone synthase] => bis-noryangonin + an [acp] domain within a polyketide synthase + H+ (RXN-21008)
   enzyme: styrylpyrone synthase 2 [Piper methysticum], encoded by SPS2
   enzyme: styrylpyrone synthase 2 [Humulus lupulus], encoded by CHS (Q9FEY5), CHS2 (Q93V86)
4. cinnamoyl-CoA + 2 malonyl-CoA + an [acp] domain within a polyketide synthase + 2 H+ => (6E)-3,5-dioxo-7-phenylhept-6-enoyl-[styrylpyrone synthase] + 2 CO2 + 3 coenzyme A (RXN-20998)
   enzyme: styrylpyrone synthase 1 [Piper methysticum], encoded by SPS1
   follows step 1
5. bis-noryangonin + 2 S-adenosyl-L-methionine => yangonin + 2 S-adenosyl-L-homocysteine + H+ (EC 2.1.1.M67; RXN-21009)
   enzyme: yangonin synthase, gene not recorded (protein styrylpyrone O-methyltransferase 1)
   enzyme: yangonin synthase [Piper methysticum], encoded by KOMT1
   follows step 3
6. (E)-4-hydroxy-6-(styryl)pyran-2-one + NADPH + H+ => (E)-5,6-dihydro-4-hydroxy-6-(styryl)pyran-2-one + NADP+ (EC 1.3.1.M26; RXN-20965)
   enzyme: styrylpyrone 5,6-reductase, gene not recorded (protein styrylpyrone reductase 1)
   enzyme: styrylpyrone 5,6-reductase [Piper methysticum], encoded by KLR1
   follows step 1
7. (E)-5,6-dihydro-4-hydroxy-6-(styryl)pyran-2-one + S-adenosyl-L-methionine => (R)-(+)-kavain + S-adenosyl-L-homocysteine + H+ (EC 2.1.1.M66; RXN-20966)
   enzyme: styrylpyrone 4-O-methyltransferase, gene not recorded (protein styrylpyrone O-methyltransferase 1)
   enzyme: styrylpyrone 4-O-methyltransferase [Piper methysticum], encoded by KOMT1

Genes (6): SPS1, SPS2, CHS, CHS2, KOMT1, KLR1

Identifier: PWY-8094
Pathway class: Phenylpropanoid Derivative Biosynthesis
Sub-pathways: kavain biosynthesis; yangonin biosynthesis
Expected taxonomic range: Piper
